# RPP30
Organism: Homo sapiens
Identifier: P78346
Protein name: Ribonuclease P protein subunit p30

Regulation collected from pathway and interaction resources:
AR (Androgen receptor) regulates transcription of RPP30 [HTRIdb; PMID 20610535]
CTCF (Transcriptional repressor CTCF) induces transcription of RPP30 [DoRothEA-A, ENCODE-proximal, ORegAnno, PAZAR, DoRothEA confidence A; PMID 22951020]
ESR1 (Estrogen receptor) regulates transcription of RPP30 [HTRIdb; PMID 18414489]
Binding partners, no direction known: HMG20A [HuRI, IntAct; PMID 25416956, 31515488, 32296183]; POP1 [HINT, HPRD; PMID 11455963, 33961781, 35271311]; POP4 [HINT, HPRD; PMID 11455963, 30454648, 33961781, 35271311]; POP5 [HINT, HuRI, IntAct; PMID 30454648, 33961781, 32296183]; RPP14 [HINT, HPRD, HuRI, IntAct, SPIKE; PMID 11455963, 15096576, 30454648, 33961781, 35271311, 32296183, 17145710]; RPP21 [HINT, HPRD; PMID 11455963, 30454648, 33961781, 35271311]; RPP40 [HINT, HPRD; PMID 30454648, 33961781, 35271311, 9630247]

Intercellular roles and location: intracellular